# ZNF630
Organism: Homo sapiens
Identifier: Q2M218
Protein name: Zinc finger protein 630

Regulation collected from pathway and interaction resources:
1. Transcription factors without a cited paper, each regulates transcription of ZNF630: STAT1 [KEGG, PAZAR, DoRothEA confidence A]

Intercellular roles and location: intracellular